Organism: Gillisella ampelina (strain ATCC BAA-846 / DSM 112012 / S4) (Agrobacterium vitis)

Sub-pathway: (S)-lactate from pyruvate
Step 1 of 1: L-lactate dehydrogenase, gene ldh (Avi_4103), UniProt B9JTR0, EC 1.1.1.27
  (S)-lactate + NAD(+) = pyruvate + NADH + H(+) [RHEA:23444]
  Regulation: Allosterically activated by fructose 1,6-bisphosphate (FBP).
  Location: Cytoplasm
  Evidence for the pathway: by sequence model

Pathway: pyruvate fermentation to lactate (fermentation) in Gillisella ampelina (strain ATCC BAA-846 / DSM 112012 / S4) (Agrobacterium vitis).
